Regulator: CALCOCO1 (calcium binding and coiled-coil domain 1)
Species: Homo sapiens
Database: CollecTRI2
Regulator class: transcription cofactor
Content: signed links from curated resources and from text mining of abstracts (ExTRI2); counts in brackets are statements of an increase or a decrease

Activated targets (1):
- PPA1 (inorganic pyrophosphatase 1): ExTRI2; PMID 15522220
